EC 1.14.14.142: 8-dimethylallylnaringenin 2'-hydroxylase

Reaction catalysed:
- sophoraflavanone B + reduced [NADPH--hemoprotein reductase] + O2 = leachianone G + oxidized [NADPH--hemoprotein reductase] + H2O + H(+)
Other names: 8-DMAN 2'-hydroxylase
Comments:
- A membrane-bound cytochrome P450 (heme-thiolate) protein that is associated with the endoplasmic reticulum.
- This enzyme is specific for sophoraflavanone B as substrate.
- Along with EC 2.5.1.70 and EC 2.5.1.71, this enzyme forms part of the sophoraflavanone G biosynthetic pathway.
- Formerly EC 1.14.13.103.
Class: Oxidoreductases (EC 1.-.-.-) > Acting on paired donors, with incorporation or reduction of molecular oxygen. The oxygen incorporated need not be derived from O2 (EC 1.14.-.-) > With reduced flavin or flavoprotein as one donor, and incorporation of one atom of oxygen (EC 1.14.14.-)
Rhea reactions: sophoraflavanone B + reduced [NADPH--hemoprotein reductase] + O2 = leachianone G + oxidized [NADPH--hemoprotein reductase] + H2O + H(+) (RHEA:11732)
